Text mining of the figure suggests these Homo sapiens genes: CTNNB1, ATF3, CXCL9, CXCL10, CCL4, CXCL1

Caption: Mechanisms of poor tumor T cell infiltration. Active tumor β-catenin inhibits CCL4 expression and limits CD103+ DC recruitment and CD8+ T cell activation. Th1-type chemokines CXCL9 and CXCL10 are repressed by EZH2 and DNMT-mediated epigenetic silencing. Consequently CD8+ T cells poorly infiltrate tumor.
Paper: PD-L1 (B7-H1) and PD-1 Pathway Blockade for Cancer Therapy: Mechanisms, Response Biomarkers and Combinations. Weiping Zou, et al. Sci Transl Med. ;8(328):328rv4-328rv4. PMC4859220, F3
Pathway figure: Poor tumor T cell infiltration
